# The Wolfram Syndrome or Wolframin (Wolframin) Family (TC 8.A.57)

Transporter Classification Database family. Class 8: Accessory Factors Involved in Transport; subclass 8.A: Auxiliary transport proteins. 7 transport systems.

8.A.57.1.1  The Wolfram syndrom 1 protein, Wolframin of 890 aas and 10 TMSs. Regulates the SERCA Ca2+ ATPase in the endoplasmic reticulum (Zatyka et al. 2015) as well as subunits of the V-type ATPase. See family description for more details.
  Example: Wolframin of Homo sapiens
  Protein: WFS1 (O76024) - Wolframin - Homo sapiens (Human) - 9 TMS - Endoplasmic reticulum membrane / Multi-pass membrane protein

8.A.57.1.2  Wfs1 homologue of 511 aas and 9 TMSs
  Example: Wfs1 of Drosophila melanogaster (Fruit fly)
  Protein: wfs1 (Q8MS19) - Wolframin - Drosophila melanogaster (Fruit fly) - 9 TMS

8.A.57.1.3  Wolframin of 738 aas and 10 TMSs
  Example: Wolframin of Haemonchus contortus (Barber pole worm)
  Protein: W6NBT2 - Wolframin - Haemonchus contortus (Barber pole worm) - 9 TMS

8.A.57.1.4  WFS1 of 970 aas and 9 - 11 TMSs.
  Example: WFS1 of Channa argus (northern snakehead)
  Protein: KAF3687618.1 - Wolframin - Channa argus - 9 TMS

8.A.57.1.5  Wolfram-like protein of 887 aas and ~ 10 TMSs.
  Example: WFS1-like protein of Daphnia magna
  Protein: XP_032779939.1 - wolframin-like - Daphnia magna - 8 TMS

8.A.57.1.6  WFS1-like protein of 615 aas and 12 apparent TMSs in a 3 + 3 + 6 TMS arrangement.
  Example: WFS1-like protein of Homarus americanus (American lobster)
  Protein: KAG7176625.1 - Wolframin-like - Homarus americanus - 13 TMS

8.A.57.1.7  WFS1-like protein of 793 aas and ~ 10 TMSs.
  Example: WFS!-like protein of Centruroides sculpturatus (bark scorpion)
  Protein: XP_023218887.1 - wolframin-like - Centruroides sculpturatus - 10 TMS